Organism: Homo sapiens
Source: Vesiclepedia, tissue

Members (2009):
1. 2, A2M, AARS1, AASDHPPT, ABCB6, ABCC1, ABCC4, ABCC5, ABCE1, ABCF1, ABHD17B, ABI1, ABI2, ACAA2, ACACA, ACAT2, ACBD3, ACE2, ACLY, ACO1, ACOT1, ACOT7, ACP1, ACP2, ACSL3, ACSL4, ACSS2, ACTB, ACTBL2, ACTC1, ACTL6A, ACTN1, ACTN4, ACTR10, ACTR1A, ACTR1B, ACTR2, ACTR3, ACVR1B, ADA, ADAM10, ADAM15, ADAM17, ADAM9, ADAR, ADCY6, ADCY9, ADD1, ADGRE5, ADGRG1
2. ADGRL2, ADGRL3, ADH5, ADK, ADRM1, ADSL, ADSS2, AFDN, AGK, AGL, AGRN, AGTRAP, AHCY, AHCYL1, AHNAK, AHNAK2, AHSA1, AIDA, AIMP1, AIMP2, AK1, AK2, AKR1A1, AKR1B1, AKR1C1, AKR7A2, AKT1, AKT2, ALCAM, ALDH16A1, ALDH18A1, ALDH1A1, ALDH3B1, ALDH7A1, ALDH9A1, ALDOA, ALDOC, ALPL, ANAPC5, ANGPTL2, ANK1, ANKFY1, ANO6, ANP32A, ANPEP, ANTXR1, ANXA1, ANXA11, ANXA2, ANXA3
3. ANXA4, ANXA5, ANXA6, ANXA7, AP1B1, AP1G1, AP1M1, AP1M2, AP2A1, AP2A2, AP2B1, AP2M1, AP3B1, AP3D1, AP3M1, APEH, APEX1, APH1A, APLP2, APMAP, APOB, APOE, APP, APPL2, APRT, AQP5, ARAP1, ARF1, ARF4, ARF5, ARF6, ARFIP1, ARHGAP1, ARHGAP8, ARHGDIA, ARHGDIB, ARHGEF16, ARHGEF39, ARHGEF7, ARL1, ARL15, ARL3, ARL6IP1, ARL6IP5, ARL8A, ARMT1, ARPC1A, ARPC1B, ARPC2, ARPC3
4. ARPC4, ARPC5L, ARRDC1, ARSB, ARVCF, ASAH1, ASL, ASMTL, ASNS, ASS1, ATIC, ATL2, ATL3, ATP11A, ATP11C, ATP13A3, ATP1A1, ATP1B1, ATP1B3, ATP2A2, ATP2B1, ATP2B2, ATP2B4, ATP2C1, ATP5F1A, ATP5F1B, ATP5PO, ATP6AP1, ATP6V0A1, ATP6V0A2, ATP6V0D1, ATP6V1A, ATP6V1B2, ATP6V1C1, ATP6V1D, ATP6V1E1, ATP6V1H, ATP7A, ATP7B, ATP8B1, ATP9A, ATRN, B3GAT3, B4GALT1, B4GALT5, B4GALT7, BABAM1, BAG2, BAG5, BAG6
5. BAIAP2, BAIAP2L1, BAIAP2L2, BASP1, BCAM, BCAP31, BIN1, BLK, BLMH, BLVRA, BMPR2, BPNT1, BPNT2, BRIX1, BROX, BSG, BST2, BTN2A1, BUB3, BZW1, BZW2, C3, C4A, C4B, C6orf163, C9, CA12, CA2, CAB39, CACNA2D1, CACYBP, CAD, CALM1, CALM2, CALM3, CALR, CALU, CAMK2D, CAND1, CANT1, CAP1, CAPG, CAPN1, CAPN2, CAPN5, CAPNS1, CAPRIN1, CAPZA1, CAPZA2, CAPZB
6. CARHSP1, CARMIL1, CARS1, CASK, CAT, CAV1, CAVIN1, CBR1, CBS, CBX3, CBX5, CC2D1A, CC2D1B, CCAR2, CCDC175, CCDC25, CCDC50, CCNY, CCS, CCT2, CCT3, CCT4, CCT5, CCT6A, CCT7, CD109, CD151, CD200, CD276, CD2AP, CD44, CD46, CD47, CD58, CD63, CD81, CD82, CD9, CD99, CDC37, CDC42, CDC42BPB, CDCP1, CDH1, CDH2, CDH6, CDK1, CDK3, CDK4, CDK5
7. CDK9, CDV3, CELF1, CEP55, CFAP298, CFL1, CFL2, CHD4, CHMP1A, CHMP1B, CHMP2A, CHMP2B, CHMP3, CHMP4A, CHMP4B, CHMP5, CHMP6, CHORDC1, CHP1, CKAP4, CKAP5, CKB, CKMT1A, CLCN3, CLCN4, CLCN5, CLDN1, CLDN3, CLDN6, CLDND1, CLIC1, CLIC4, CLIC5, CLINT1, CLN3, CLNS1A, CLTA, CLTB, CLTC, CLTRN, CLU, CMPK1, CNDP2, CNKSR3, CNN2, CNN3, CNNM3, CNNM4, CNOT1, CNP
8. COASY, COBLL1, COL12A1, COL18A1, COL4A2, COLEC12, COMT, COPA, COPB1, COPB2, COPE, COPG1, COPS2, COPS3, COPS4, COPS5, COPS6, COPS8, CORO1B, CORO1C, CP, CPD, CPM, CPNE1, CPNE2, CPNE3, CPNE8, CPSF1, CPVL, CRAMP1, CRIP2, CRISPLD1, CRK, CRKL, CRYM, CRYZ, CS, CSDE1, CSE1L, CSK, CSNK1A1, CSNK1D, CSNK1G1, CSNK1G3, CSNK2A2, CSPG5, CSRP1, CSTF3, CTBP1, CTBP2
9. CTDSP1, CTH, CTNNA1, CTNNB1, CTNND1, CTPS1, CTSC, CTSD, CTSH, CTTN, CUL1, CUL2, CUL4A, CUL4B, CWF19L1, CXADR, CYB5B, CYB5R3, CYFIP1, CYFIP2, CYRIA, CYRIB, CYTH2, CYTH3, DAAM1, DAG1, DARS1, DBN1, DBNL, DCBLD2, DCTN2, DCTPP1, DCXR, DDAH1, DDAH2, DDB1, DDOST, DDR1, DDX1, DDX17, DDX19A, DDX19B, DDX21, DDX39B, DDX3X, DDX4, DDX46, DDX47, DDX5, DDX6
10. DEK, DENR, DEPDC1B, DERA, DHX15, DHX36, DHX9, DIAPH1, DIP2B, DIP2C, DLG1, DLG3, DNAAF5, DNAJA1, DNAJA2, DNAJB1, DNAJB11, DNAJC13, DNAJC2, DNAJC5, DNAJC7, DNAJC8, DNAJC9, DNASE1L1, DNM1L, DNM2, DNPEP, DOCK1, DOCK7, DPP3, DPP4, DPP7, DPYSL2, DRG1, DSG2, DSP, DSTN, DTX3L, DTYMK, DUSP3, DYNC1H1, DYNC1I2, DYNC1LI1, DYNC1LI2, ECE1, ECH1, ECPAS, EDIL3, EEA1, EEF1A1
11. EEF1A2, EEF1B2, EEF1D, EEF1E1, EEF1G, EEF2, EEFSEC, EFR3A, EFTUD2, EGFL7, EGFR, EHBP1L1, EHD1, EHD3, EHD4, EIF2S1, EIF2S2, EIF2S3, EIF3A, EIF3B, EIF3C, EIF3D, EIF3E, EIF3G, EIF3I, EIF3K, EIF3M, EIF4A1, EIF4A2, EIF4A3, EIF4B, EIF4E, EIF4G1, EIF5, EIF5A, EIF5B, EIF6, ELMO3, ELP1, EMG1, EML4, ENAH, ENO1, ENO2, ENPP1, ENPP4, ENTPD2, EPB41, EPB41L1, EPB41L2
12. EPB41L3, EPB41L5, EPCAM, EPHA1, EPHA2, EPHA4, EPHB2, EPHB3, EPHX1, EPPK1, EPRS1, EPS8L1, EPS8L2, ERBB2, ERBB4, ERBIN, ERGIC1, ERGIC2, ERLIN1, ERLIN2, ERMP1, ERP29, ERP44, ESD, ESRP1, ESYT1, ESYT2, ETF1, EVA1B, EXOC1, EXOC2, EXOC3, EXOC4, EXOC5, EXOC6B, EXOC7, EXOC8, EXTL2, EZR, F11R, F3, FAF1, FAH, FAM120A, FAM171A1, FAM171A2, FAM234A, FAM3C, FAM98A, FARP1
13. FARSA, FARSB, FAS, FASN, FBL, FBLN1, FBXL20, FBXO17, FCGRT, FDPS, FEN1, FERMT2, FERMT3, FGD4, FGFBP1, FGFR1, FH, FKBP15, FKBP3, FKBP4, FLII, FLNA, FLNB, FLNC, FLOT1, FLOT2, FLVCR1, FMNL2, FN1, FNBP1L, FNTA, FRMD8, FSCN1, FTH1, FUBP1, FUCA2, FUS, FUT8, FZD2, FZD7, G3BP1, G3BP2, G6PD, GAA, GALE, GALNT2, GALNT3, GALNT7, GANAB, GAPDH
14. GARS1, GART, GBA1, GBE1, GBF1, GCLM, GCN1, GDA, GDI1, GDPD5, GEMIN5, GET3, GFPT1, GFUS, GGH, GGT1, GID8, GIPC1, GJA1, GJC1, GLA, GLG1, GLMN, GLO1, GLRX3, GLS, GLT8D1, GLUD1, GMDS, GMPPA, GMPPB, GMPR2, GMPS, GNA11, GNA13, GNAI1, GNAI2, GNAI3, GNAQ, GNAS, GNB1, GNB2, GNB4, GNL1, GNPDA1, GNPNAT1, GNS, GOLGA5, GOLGB1, GOLIM4
15. GOLM1, GOLM2, GOSR1, GOT1, GPC4, GPC6, GPD1L, GPI, GPNMB, GPR107, GPRC5A, GPS1, GPX4, GRB2, GRHPR, GRID1, GRK6, GRTP1, GSDME, GSK3B, GSN, GSPT2, GSR, GSS, GSTM2, GSTM3, GSTO1, GSTP1, GTF2I, GYS1, H1-0, H1-1, H1-10, H1-2, H1-3, H1-4, H1-5, H2AC18, H2AC4, H2AZ2, H2BC13, H2BC21, H3C15, H4C4, HACD3, HADH, HADHA, HADHB, HARS1, HAT1
16. HBA2, HBD, HCFC1, HCK, HDAC2, HDAC3, HDGF, HDLBP, HEBP1, HEG1, HEXA, HEXB, HGS, HK1, HLA-A, HLA-C, HM13, HMBS, HMGA1, HMGA2, HMGB1, HMGB2, HMGCS1, HMOX2, HNRNPA0, HNRNPA1, HNRNPA2B1, HNRNPA3, HNRNPAB, HNRNPC, HNRNPD, HNRNPDL, HNRNPF, HNRNPH1, HNRNPH3, HNRNPK, HNRNPL, HNRNPM, HNRNPR, HNRNPU, HNRNPUL2, HOMER3, HP1BP3, HPRT1, HRAS, HS2ST1, HSD17B10, HSD17B12, HSD17B4, HSP90AA1
17. HSP90AB1, HSP90B1, HSPA1A, HSPA1B, HSPA2, HSPA4, HSPA4L, HSPA5, HSPA8, HSPA9, HSPB1, HSPD1, HSPG2, HSPH1, HTATSF1, HTRA1, HUWE1, HYAL2, HYOU1, IARS1, ICAM1, IDE, IDH1, IDH2, IFITM3, IFNGR1, IFT46, IGF1R, IGF2BP2, IGF2BP3, IGF2R, IGSF3, IGSF8, IL1RAP, ILF2, ILF3, ILK, ILKAP, IMPA2, IMPDH2, INPP5A, INSR, IPO11, IPO4, IPO5, IPO7, IPO9, IQGAP1, IQGAP2, IQGAP3
18. IST1, ISYNA1, ITCH, ITGA2, ITGA3, ITGA5, ITGA6, ITGAV, ITGB1, ITGB3, ITGB4, ITGB5, ITGB8, ITIH2, ITM2B, ITM2C, JAG1, JAK1, JPT2, JUP, KARS1, KCT2, KCTD21, KDELR2, KDM1A, KHDRBS1, KHSRP, KIAA0319L, KIAA2013, KIDINS220, KIF13A, KIF13B, KIF23, KIF3A, KIF5B, KIFBP, KIRREL1, KLC1, KLHL14, KLRG2, KPNA1, KPNA2, KPNB1, KRAS, KRT1, KRT10, KRT18, KRT19, KRT2, KRT6B
19. KRT7, KRT77, KRT8, KRT9, KTN1, KYAT3, L1CAM, LAD1, LAMA5, LAMB1, LAMB2, LAMC1, LAMP1, LAMP2, LAMTOR1, LANCL1, LANCL2, LAP3, LARS1, LASP1, LDHA, LDHB, LDLR, LGALS3, LGALS3BP, LGR4, LIG1, LIMA1, LIN7C, LLGL2, LMAN1, LMAN2, LMCD1, LMNA, LMNB1, LMNB2, LNPEP, LPP, LRATD2, LRBA, LRP1, LRPPRC, LRRC1, LRRC47, LRRC57, LRRC59, LRRC8A, LRRC8C, LRRC8D, LRRC8E
20. LSR, LSS, LTA4H, LTF, LUC7L, LY75, LYN, LYPLA1, LYPLA2, M6PR, MACROH2A1, MACROH2A2, MAGED2, MAN1A2, MAN1B1, MAN2A1, MAN2B1, MAP2K1, MAP2K2, MAP2K4, MAP4, MAP4K4, MAPK1, MAPK3, MAPK8, MAPK9, MAPRE1, MARCKS, MARCKSL1, MARK2, MARK3, MARS1, MAT2A, MATR3, MAVS, MBLAC2, MBNL1, MCAM, MCM2, MCM3, MCM4, MCM5, MCM6, MCM7, MCOLN1, MCTS1, MDH1, MDH2, MDP1, ME1
21. MELTF, MEST, MET, METAP2, MFGE8, MGRN1, MGST2, MINDY2, MINK1, MISP, MITD1, MLEC, MMP1, MMP10, MMP14, MMP15, MMS19, MOB1A, MPHOSPH6, MPI, MPP7, MPST, MPZL1, MRI1, MSH2, MSLN, MSN, MST1R, MTA2, MTAP, MTHFD1, MTMR10, MTOR, MTREX, MUC16, MVB12A, MVB12B, MVD, MVK, MVP, MYADM, MYBBP1A, MYH10, MYH14, MYH9, MYL12B, MYL6, MYO18A, MYO1B, MYO1C
22. MYO1D, MYO1E, MYOF, NAA10, NAA15, NAE1, NAGA, NAGK, NAMPT, NANS, NAP1L1, NAPA, NAPG, NAPRT, NARS1, NASP, NAT1, NAT10, NCALD, NCAM1, NCAPD2, NCEH1, NCKAP1, NCL, NCS1, NCSTN, NDRG1, NDRG3, NDUFS2, NECTIN2, NEDD4L, NEO1, NF1, NFKB2, NHERF1, NHERF2, NHLRC2, NHSL3, NIBAN1, NIBAN2, NID2, NIF3L1, NIPSNAP1, NIT2, NME1, NMT1, NOMO2, NONO, NOP58, NOTCH1
23. NOTCH2, NPC1, NPEPPS, NPM1, NPR1, NPR3, NPTN, NQO1, NRAS, NSDHL, NSF, NSFL1C, NT5C, NT5C2, NT5DC1, NUCB1, NUCB2, NUCKS1, NUDC, NUDT21, NUDT5, NUMA1, NUMB, NUMBL, NUP205, NUP43, NUP88, NXN, OCLN, OGFR, OLA1, OPA1, OSBP, OSGEP, OSTF1, OTUB1, OXSR1, P2RY2, P4HB, PA2G4, PABPC1, PABPC4, PACSIN2, PACSIN3, PAFAH1B1, PAFAH1B2, PAFAH1B3, PAICS, PAK2, PAK4
24. PALD1, PALM, PALS1, PALS2, PANX1, PAPSS1, PARD6B, PARK7, PARP1, PARP4, PARP9, PARVA, PARVB, PATJ, PATL1, PCBP1, PCBP2, PCMT1, PCNA, PCYOX1, PCYT2, PDCD2L, PDCD4, PDCD6, PDCD6IP, PDHA1, PDIA3, PDIA4, PDIA5, PDIA6, PDLIM1, PDLIM5, PDXK, PEBP1, PECAM1, PEF1, PELI1, PELI2, PELP1, PEPD, PFAS, PFKL, PFKM, PFKP, PGAM1, PGD, PGK1, PGLS, PGM1, PGM2L1
25. PGM3, PGM5, PGRMC1, PHACTR4, PHB1, PHB2, PHGDH, PHLDA1, PI4K2A, PI4KA, PICALM, PIK3C2A, PIK3R1, PIP4K2A, PIP4K2C, PIP4P1, PIP5K1A, PITPNA, PITPNB, PKM, PKN2, PKP3, PKP4, PLAA, PLBD2, PLCB3, PLCD3, PLD1, PLD3, PLEC, PLEK, PLIN3, PLPP3, PLS1, PLS3, PLSCR1, PLXNA1, PLXNA4, PLXNB1, PLXNB2, PLXND1, PM20D2, PMVK, PNN, PNP, PNPLA1, PODXL, POLR1C, POLR2A, POLR2B
26. POLR2H, POR, POTEE, POTEI, PPA1, PPA2, PPAT, PPFIBP1, PPIA, PPIB, PPID, PPL, PPM1A, PPM1B, PPM1G, PPP1CA, PPP1CB, PPP1CC, PPP1R7, PPP2CA, PPP2R1A, PPP2R1B, PPP2R2A, PPP2R5C, PPP3CA, PPP6C, PPT1, PRCP, PRDX1, PRDX2, PRDX4, PRDX5, PRDX6, PREP, PRKAA1, PRKACA, PRKACB, PRKAG1, PRKAG2, PRKAR1A, PRKAR2A, PRKCA, PRKCB, PRKCI, PRKCSH, PRKDC, PRKRA, PRMT5, PROCR, PROM1
27. PRPF19, PRPF31, PRPF6, PRPF8, PRPS1, PRSS8, PSAP, PSAT1, PSMA1, PSMA2, PSMA3, PSMA4, PSMA5, PSMA6, PSMA7, PSMB1, PSMB2, PSMB3, PSMB4, PSMB5, PSMB6, PSMB7, PSMC1, PSMC2, PSMC3, PSMC4, PSMC5, PSMD1, PSMD10, PSMD11, PSMD12, PSMD13, PSMD14, PSMD2, PSMD3, PSMD4, PSMD5, PSMD6, PSMD7, PSME1, PSMG1, PSMG2, PSPC1, PSPH, PTBP1, PTGES2, PTGFRN, PTGR1, PTGR2, PTK7
28. PTP4A1, PTP4A2, PTPN11, PTPN2, PTPN23, PTPRA, PTPRC, PTPRF, PTPRG, PTPRJ, PTPRK, PTPRS, PTRH2, PTTG1IP, PUM3, PURA, PVR, PXDN, PXN, PYGB, PYGL, QPRT, QSOX2, RAB10, RAB11B, RAB11FIP1, RAB12, RAB13, RAB14, RAB18, RAB1A, RAB1B, RAB21, RAB22A, RAB23, RAB25, RAB2A, RAB2B, RAB32, RAB33B, RAB34, RAB35, RAB3B, RAB3D, RAB43, RAB4A, RAB5A, RAB5B, RAB5C, RAB6A
29. RAB6B, RAB7A, RAB8A, RAB8B, RAB9A, RABGAP1, RAC1, RAC2, RAC3, RACGAP1, RACK1, RAD23B, RAD50, RAE1, RAI14, RALA, RALGAPB, RALY, RAN, RANBP1, RANBP2, RANBP3, RANGAP1, RAP1A, RAP1B, RAP1GDS1, RAP2A, RAP2B, RAP2C, RARS1, RBBP4, RBBP7, RBM12, RBM4, RBMX, RCC1, RCC2, RCN1, RDH11, RDX, RECQL, RELL1, RFC3, RFC5, RFFL, RGS20, RHBDF1, RHEB, RHOA, RHOB
30. RHOC, RHOF, RHOG, RHPN2, RIC8A, RICTOR, RNH1, RNPEP, ROCK2, ROR1, RP2, RPA1, RPL10, RPL10A, RPL10L, RPL11, RPL12, RPL13, RPL13A, RPL15, RPL17, RPL18, RPL18A, RPL19, RPL23A, RPL24, RPL26L1, RPL27, RPL27A, RPL28, RPL3, RPL4, RPL5, RPL7, RPL7A, RPL8, RPLP0, RPLP2, RPN1, RPN2, RPS10, RPS11, RPS13, RPS14, RPS15, RPS16, RPS17, RPS18, RPS2, RPS24
31. RPS25, RPS27A, RPS3, RPS3A, RPS4X, RPS5, RPS6, RPS6KA1, RPS6KA3, RPS7, RPS8, RPS9, RRAGA, RRAGC, RRAS, RRM1, RRS1, RSL1D1, RSU1, RTCA, RTCB, RTKN, RTN4, RTRAF, RUVBL1, RUVBL2, RYR1, SAE1, SAP18, SAR1A, SAR1B, SARS1, SART3, SBDS, SCAMP1, SCAMP2, SCAMP3, SCAMP4, SCARB1, SCARB2, SCCPDH, SCIN, SCRIB, SCRN2, SCYL2, SDCBP, SDF4, SDHA, SEC16A, SEC22B
32. SEC23A, SEC23B, SEC23IP, SEC24A, SEC24B, SEC24C, SEC31A, SEMA3C, SEPTIN11, SEPTIN2, SEPTIN8, SERBP1, SERINC1, SERPINB1, SERPINB6, SERPINC1, SERPINH1, SET, SF3A1, SF3A2, SF3A3, SF3B1, SF3B2, SF3B3, SFN, SFPQ, SFT2D2, SGPL1, SGTA, SH3BP4, SH3GL1, SH3GLB1, SHISA2, SHMT1, SHMT2, SHOC2, SHPK, SHTN1, SKIC2, SKIC3, SKIC8, SKP1, SLC12A2, SLC12A4, SLC12A5, SLC12A6, SLC12A7, SLC12A9, SLC16A1, SLC16A10
33. SLC16A3, SLC19A1, SLC1A3, SLC1A4, SLC1A5, SLC20A2, SLC25A3, SLC25A5, SLC25A6, SLC26A2, SLC26A6, SLC29A1, SLC2A1, SLC2A12, SLC30A1, SLC34A2, SLC35B2, SLC38A1, SLC38A2, SLC39A10, SLC39A14, SLC39A4, SLC39A6, SLC39A9, SLC3A2, SLC44A1, SLC44A2, SLC46A1, SLC4A11, SLC4A2, SLC4A7, SLC6A6, SLC6A9, SLC7A1, SLC7A11, SLC7A2, SLC7A5, SLC7A8, SLC8A1, SLC9A1, SLCO4A1, SLK, SLTM, SMAD5, SMARCA5, SMARCB1, SMARCC1, SMARCC2, SMARCE1, SMC1A
34. SMC2, SMC3, SMC4, SMN1, SMPDL3B, SMS, SNAP23, SNAP25, SNAP29, SND1, SNRNP200, SNRNP70, SNRPA, SNRPB, SNRPB2, SNTB1, SNTB2, SNX1, SNX18, SNX2, SNX27, SNX3, SNX5, SNX6, SNX9, SOD1, SORCS2, SORD, SORL1, SORT1, SPAG1, SPAST, SPECC1, SPINT2, SPON1, SPP1, SPPL2A, SPR, SPRY1, SPRYD7, SPTAN1, SPTBN1, SPTBN2, SPTLC1, SQSTM1, SRA1, SRC, SRGAP1, SRGAP2, SRI
35. SRM, SRP54, SRP68, SRP72, SRPRB, SRRM2, SRRT, SRSF1, SRSF2, SRSF3, SRSF4, SRSF6, SRSF7, SRSF9, SSB, SSR4, SSRP1, ST13, ST14, STAM, STAM2, STAT1, STAT3, STAU1, STIP1, STK10, STK24, STK26, STMN1, STOM, STOML2, STON2, STUB1, STX10, STX12, STX16, STX2, STX3, STX4, STX6, STX7, STX8, STXBP3, STXBP6, SUCLG2, SUGT1, SULT1A1, SUPT16H, SUPT5H, SURF4
36. SUSD2, SYMPK, SYNCRIP, SYNE2, SYNGR2, SYPL1, TACSTD2, TAGLN2, TALDO1, TANC1, TAOK1, TARDBP, TARS1, TBC1D10B, TBCB, TBCD, TBCE, TCAF1, TCEA1, TCIRG1, TCOF1, TCP1, TENM3, TEP1, TES, TFRC, TGFBR2, TGM2, TGOLN2, THBS1, THOC1, THOP1, THRAP3, TIMM50, TIPRL, TJP1, TJP2, TKFC, TKT, TLN1, TLN2, TM9SF2, TM9SF3, TM9SF4, TMBIM1, TMED10, TMED2, TMED4, TMED5, TMED9
37. TMEM100, TMEM109, TMEM117, TMEM165, TMEM192, TMEM237, TMEM30A, TMEM30B, TMEM33, TMEM43, TMEM63B, TMEM87A, TMEM87B, TMEM9, TMEM94, TMOD2, TMOD3, TMPO, TMPRSS4, TNFAIP2, TNFRSF10A, TNFRSF10B, TNFRSF11B, TNIK, TNPO1, TNPO3, TOLLIP, TOM1L1, TOM1L2, TOMM22, TOMM40, TOMM70, TOP1, TOP2B, TP53RK, TPBG, TPCN1, TPD52L2, TPI1, TPM1, TPM2, TPM3, TPM4, TPMT, TPP1, TPP2, TRA2B, TRAF4, TRAPPC3, TRHDE
38. TRIM25, TRIM28, TRIOBP, TRIP10, TRIP13, TRIP6, TRPC6, TRPM4, TSG101, TSHR, TSN, TSNAX, TSPAN14, TSPAN15, TSPAN4, TSPAN6, TSPAN9, TTC7A, TTC7B, TTLL12, TTN, TTYH3, TUBA1A, TUBA1C, TUBA4A, TUBB1, TUBB2A, TUBB2B, TUBB3, TUBB4A, TUBB4B, TUBB6, TUBG1, TUBGCP2, TUFM, TWF1, TWF2, TXNDC5, TXNL1, TXNRD1, TYK2, U2AF2, U2SURP, UBA1, UBA2, UBA5, UBA6, UBB, UBE2K, UBE2O
39. UBE2V1, UBE2Z, UBE4A, UBQLN1, UBQLN2, UBR4, UBTD1, UBTD2, UBXN1, UCHL1, UCHL5, UEVLD, UGCG, UGDH, UGGT1, UGP2, UMPS, UNC45A, UPF1, UPK1B, UPK3BL1, UQCRC2, URB1, UROD, USO1, USP14, USP46, USP5, USP7, USP9X, UTRN, UXS1, VAC14, VAMP3, VAMP7, VANGL1, VAPA, VAPB, VARS1, VASP, VAT1, VBP1, VCL, VCP, VDAC1, VDAC2, VDAC3, VIM, VMA22, VPS25
40. VPS26A, VPS26B, VPS28, VPS29, VPS35, VPS36, VPS37B, VPS37C, VPS45, VPS4A, VPS4B, VPS51, VTA1, VTI1A, VTI1B, VTN, VWA1, WARS1, WASF2, WASHC4, WASHC5, WDR1, WDR11, WDR18, WDR33, WDR4, WDR48, WDR77, WDR82, XPNPEP1, XPO1, XPO5, XPO7, XPOT, XPR1, XRCC5, XRCC6, XRN2, YARS1, YBX1, YBX3, YES1, YIF1B, YIPF2, YIPF6, YKT6, YWHAB, YWHAE, YWHAG, YWHAH
41. YWHAQ, YWHAZ, ZC3HAV1, ZC3HAV1L, ZDHHC13, ZDHHC18, ZDHHC20, ZDHHC5, ZYX

Category: Ovarian cancer cells 